Organism: Mycoplasma mobile (strain ATCC 43663 / 163K / NCTC 11711) (Mesomycoplasma mobile)

Sub-pathway: UMP from uracil
Step 1 of 1: Uracil phosphoribosyltransferase, gene upp (MMOB5380), UniProt Q6KHA6, EC 2.4.2.9
  UMP + diphosphate = 5-phospho-alpha-D-ribose 1-diphosphate + uracil [RHEA:13017]
  Cofactors: Mg(2+)
  Regulation: Allosterically activated by GTP.
  Function: Catalyzes the conversion of uracil and 5-phospho-alpha-D-ribose 1-diphosphate (PRPP) to UMP and diphosphate.
  Evidence for the pathway: by sequence model

Pathway: UMP biosynthesis via salvage pathway (pyrimidine metabolism) in Mycoplasma mobile (strain ATCC 43663 / 163K / NCTC 11711) (Mesomycoplasma mobile).
